Galactose metabolism in Mycobacterium tuberculosis (strain ATCC 25618 / H37Rv)

Class: Carbohydrate metabolism

Member: UDP-glucose 4-epimerase, gene galE1 (Rv3634c), UniProt P9WN67, EC 5.1.3.2
  UDP-alpha-D-glucose = UDP-alpha-D-galactose [RHEA:22168]
  Cofactors: NAD(+)
Member: Galactokinase, gene galK (Rv0620), UniProt P9WN63, EC 2.7.1.6
  alpha-D-galactose + ATP = alpha-D-galactose 1-phosphate + ADP + H(+) [RHEA:13553]
  Location: Cytoplasm
  Evidence for the pathway: by sequence model
